Organism: Homo sapiens

Subunits
Intercellular adhesion molecule 4 (ICAM4, UniProt Q14773). ICAM proteins are ligands for the leukocyte adhesion protein LFA-1 (integrin alpha-L/beta-2). ICAM4 is also a ligand for alpha-4/beta-1 and alpha-V integrins.
Integrin alpha-IIb (ITGA2B, UniProt P08514). Integrin alpha-IIb/beta-3 is a receptor for fibronectin, fibrinogen, plasminogen, prothrombin, thrombospondin and vitronectin. It recognizes the sequence R-G-D in a wide array of ligands. It recognizes the sequence H-H-L-G-G-G-A-K-Q-A-G-D-V in fibrinogen gamma chain. Following activation integrin alpha- IIb/beta-3 brings about platelet/platelet interaction through binding of soluble fibrinogen. This step leads to rapid platelet aggregation which physically plugs ruptured endothelial cell surface
Integrin beta-3 (ITGB3, UniProt P05106)

Enzyme or complex: ITGA2B-ITGB3-ICAM4 complex